Phenotypic outcomes of the O-GlcNAcylation-EMT interplay
Decoding the regulatory code: O-GlcNAcylation in epithelial-mesenchymal transition (EMT). Shisheng Zhou, et al. J Biol Chem. 2026 Mar;302(3). PMC12969626, F3

The phenotypic outcomes of the O-GlcNAcylation-EMT interplay.A, O-GlcNAcylation globally affects EMT. Nicotine-stimulated overexpression of O-GlcNAcylation promotes EMT activation. O-GlcNAcylation of CHOP prevents its inhibition of C/EBPB, allowing C/EBPB to enter the nucleus, thereby further increasing the transcription of GFAT1 and forming a positive feedback loop (left). Overexpression of kinesin-like protein binds to OGT, preventing its degradation and thereby increasing OGT stability and nuclear accumulation. OGT in the nucleus can increase O-GlcNAcylation of β-catenin, thereby promoting EMT. Additionally, overexpression of OGT itself also promotes O-GlcNAcylation of β-catenin in the nucleus (right). B, core molecules undergoing O-GlcNAcylation promote EMT. O-GlcNAcylation of E-cadherin inhibits its translocation to the cytosol, specifically by inhibiting its binding to PIPK1γ, but not its binding to β-catenin, α-catenin, and γ-catenin; furthermore, mutations in the pre-region inhibited the translocation of E-cad to the cytosol. O-GlcNAcylation of β-catenin synergizes with the Wnt signaling pathway to inhibit ubiquitin-proteasomal degradation mediated by GSK-3β and to inhibit its entry into the nucleus. β-catenin without O-GlcNAc modification can be translocated to the nucleus and modified by OGT there, thereby promoting the expression of EMT-related genes. C, noncore molecules undergoing O-GlcNAcylation also promote EMT. TGF-β induces OGT-mediated O-GlcNAcylation of MORC family CW-type zinc finger 2 by promoting the stabilization of GFAT1, which increases the transcriptional level of Snail essential for EMT activation, thereby promoting the migration and invasion of breast cancer cells (left). Phosphoenolpyruvate carboxykinase 1 deletion promotes OGT-mediated O-GlcNAcylation of KAT5, thereby inhibiting its degradation; the stabilized KAT5 can then induce the expression of EMT-related genes (right). D, EMT inversely affects O-GlcNAcylation. TGF-β induces the development of EMT. During this process, the level of glucose uptake increases, while the activity of PPP and the key glycolytic enzyme G6PDH decreases, and the level of GFAT1 increases. The increased HBP flux mediates abnormal cellular O-GlcNAc levels. TMG: Thiamet-G, an OGA inhibitor; Glc/GlcN: Glucose/Glucosamine; DON: 6-Diazo-5-oxo-L-norleucine, a GFAT1 inhibitor; OSMI-1: an OGT inhibitor; PPP, Pentose phosphate pathway. EMT, epithelial-mesenchymal transition; HBP, hexosamine biosynthetic pathway; MET, mesenchymal–epithelial transition; OGA, O-GlcNAc hydrolase; OGT, O-GlcNAc transferase

Candidate Homo sapiens genes, from OCR of the figure and alias matching: CDH1, KIF1A, CEBPB, OGT, CTNNB1, KAT5, MORC2
